# BBS10 (Bardet-Biedl syndrome 10)

Organism: Homo sapiens
Source: CollecTRI2
Regulator class: candidate transcription cofactor
Content: signed links from curated resources and from text mining of abstracts (ExTRI2); counts in brackets are statements of an increase or a decrease

Activated targets (2):
- STAT3 (signal transducer and activator of transcription 3): ExTRI2; PMID 33630762
- INSR (insulin receptor): ExTRI2; PMID 33630762

Repressed targets (1):
- CRP (C-reactive protein): ExTRI2; PMID 24611735
